Candidate Mus musculus genes, from OCR of the figure and alias matching: gs, Gs, ac, Agrp, Mc4r

Caption: Binding of α-MSH to MC4R promotes receptor signal through Gs with activation of adenylate cyclase (AC) and increased generation of intracellular cAMP, followed by activation of PKA, EPAC, ERK1/2, CREB, and increased transcription of c-Fos as well as decreased AMPK activity. AgRP antagonizes these effects. The Gs signal induced by MC4R likely takes place in in the dorsomedial hypothalamus (DMH) to control energy expenditure. AgRP can also act a biased agonist to promote MC4R signal by Gi. MC4R can couple constitutively to both Gs and Gi, and AgRP blocks such signal, acting as an inverse agonist. MC4R in a complex with α-MSH also couples to Gq and induces activation of phospholipase C and increased intracellular cytosolic calcium. The Gq signal likely takes place in the paraventricular nucleus (PVN) of the hypothalamus to control food intake. MC4R in a complex with α-MSH opens the Kir7.1 channel to induce depolarization of MC4R neurons in a G-protein independent manner. AgRP acts as a biased agonist by opening the Kir7.1 channel to induce hyperpolarization of MC4R neurons. References are in the main text.
Paper: The melanocortin pathway and control of appetite- progress and therapeutic implications. Giulia Baldini, et al. J Endocrinol. ;241(1):R1-R33. PMC6500576, F5
Pathway figure: Melanocortin pathway and control of appetite- progress and therapeutic implications
